actin-related protein 2
KEGG ortholog K17260
Symbol: ACTR2, ARP2

## Pathways
Autophagy - yeast (map04138)
Endocytosis (map04144)
IgSF CAM signaling (map04517)
Cadherin signaling (map04519)
Tight junction (map04530)
Fc gamma R-mediated phagocytosis (map04666)
Regulation of actin cytoskeleton (map04810)
Bacterial invasion of epithelial cells (map05100)
Pathogenic Escherichia coli infection (map05130)
Shigellosis (map05131)
Salmonella infection (map05132)
Yersinia infection (map05135)

## Functional classification
KEGG Orthology (KO) > Brite Hierarchies > Protein families: genetic information processing > Membrane trafficking
KEGG Orthology (KO) > Brite Hierarchies > Protein families: signaling and cellular processes > Cytoskeleton proteins
KEGG Orthology (KO) > Brite Hierarchies > Protein families: signaling and cellular processes > Exosome
Membrane trafficking > Others > Actin-binding proteins > Arp2/3 complex
Cytoskeleton proteins > Eukaryotic cytoskeleton proteins > Actin filaments / Microfilaments > Actin-binding proteins > Arp2/3 complex
Exosome > Exosomal proteins > Exosomal proteins of haemopoietic cells  (B-cell, T-cell, DC-cell, reticulocyte, and mast cell)
Exosome > Exosomal proteins > Exosomal proteins of other body fluids (saliva and urine)
Exosome > Exosomal proteins > Exosomal proteins of bladder cancer cells

## Genes in model organisms
Homo sapiens (human): ACTR2
Mus musculus (house mouse): Actr2
Drosophila melanogaster (fruit fly): Arp2
Caenorhabditis elegans (nematode): arx-2
Saccharomyces cerevisiae (budding yeast): ARP2
Arabidopsis thaliana (thale cress): ARP2
Rattus norvegicus (rat): Actr2
Danio rerio (zebrafish): actr2a, zgc:101810, actr2b
Schizosaccharomyces pombe (fission yeast): arp2
Oryza sativa japonica (Japanese rice): ARP2

## Cross-references
COG: COG5277

## References
Gournier H et al. Reconstitution of human Arp2/3 complex reveals critical roles of individual subunits in complex structure and activity. Mol Cell 8:1041-52 (2001) doi:10.1016/S1097-2765(01)00393-8
Morrell JL et al. A mutant of Arp2p causes partial disassembly of the Arp2/3 complex and loss of cortical actin function in fission yeast. Mol Biol Cell 10:4201-15 (1999) doi:10.1091/mbc.10.12.4201
Welch MD et al. The human Arp2/3 complex is composed of evolutionarily conserved subunits and is localized to cellular regions of dynamic actin filament assembly. J Cell Biol 138:375-84 (1997) PMID:9230079
